EC 5.4.99.51: baccharis oxide synthase (BRENDA)
Reaction: (3S)-2,3-epoxy-2,3-dihydrosqualene = baccharis oxide
Class: Isomerases > Intramolecular transferases > Transferring other groups
Synonyms: BOS

Protein in Stevia rebaudiana: studied in [Shibuya 2008]
Substrates and products in Stevia rebaudiana: (3S)-2,3-epoxy-2,3-dihydrosqualene -> baccharis oxide (product: major product) [Shibuya 2008]
Names used in Stevia rebaudiana: BOS [Shibuya 2008]

References:
[Shibuya 2008] Shibuya, M.; Sagara, A.; Saitoh, A.; Kushiro, T.; Ebizuka, Y. Biosynthesis of baccharis oxide, a triterpene with a 3, 10-oxide bridge in the A-ring (2008), Org. Lett., 10, 5071-5074.